desethylatrazine
Homo sapiens, Comparative Toxicogenomics Database, MeSH C405102

Interactions in context:
- [aminomethylphosphonic acid (AMPA) co-treated with 2,4-Dichlorophenoxyacetic Acid metabolite co-treated with Ethylenethiourea co-treated with desethylatrazine] results in decreased expression of IL1B protein (PMID 37236337)

Effects on cell and tissue processes:
- [Glyphosate co-treated with 2,4-Dichlorophenoxyacetic Acid co-treated with mancozeb co-treated with Atrazine co-treated with aminomethylphosphonic acid (AMPA) co-treated with 2,4-Dichlorophenoxyacetic Acid metabolite co-treated with Ethylenethiourea co-treated with desethylatrazine] results in increased positive regulation of nitric oxide biosynthetic process, in THP-1 Cells (PMID 37236337)
